Cdyl: innate immunity interactions
Curated in InnateDB. Organism: Mus musculus.

- Prdm9 interacts with Cdyl (physical association). two hybrid, PMID 27932493; anti bait coimmunoprecipitation, spermatocyte, testis, PMID 27932493